MNXR205719: reaction in the MetaNetX namespace

Reaction: acetyl-CoA (MNXM1104266) + Histone-L-Lysine (MNXM1563779) = Histone-N6-Acetyl-L-Lysine (MNXM1563780) + CoA (MNXM727276)
Mass and charge balanced.
Compounds:
- acetyl-CoA (MNXM1104266; chebi:57288), C23H34N7O17P3S, charge -4, SMILES CC(=O)SCCNC(=O)CCNC(=O)[C@H](O)C(C)(C)COP(=O)([O-])OP(=O)([O-])OC[C@H]1O[C@@H](N2C=NC3=C2N=CN=C3N)[C@H](O)[C@@H]1OP(=O)([O-])[O-]
- Histone-L-Lysine (MNXM1563779; vmhM:M02127), C7H13N3O2*2, charge 0, SMILES [*]NC(=O)[C@H](CCCCN)NC([*])=O
- Histone-N6-Acetyl-L-Lysine (MNXM1563780; vmhM:M02128), C9H15N3O3*2, charge 0, SMILES [*]NC(=O)[C@H](CCCCNC(C)=O)NC([*])=O
- CoA (MNXM727276; chebi:57287), C21H32N7O16P3S, charge -4, SMILES CC(C)(COP(=O)([O-])OP(=O)([O-])OC[C@H]1O[C@@H](N2C=NC3=C2N=CN=C3N)[C@H](O)[C@@H]1OP(=O)([O-])[O-])[C@@H](O)C(=O)NCCC(=O)NCCS

The same reaction in each source database:
- VMH HMR_9495: Coenzyme A + Histone-N6-Acetyl-L-Lysine => Acetyl-CoA + Histone-L-Lysine
